Palmitoylation-mediated modulation of BCR signaling and apoptotic regulation in B cells
Palmitoylation-dependent regulation of innate and adaptive immunity: molecular insights and translational opportunities. Binhui Zhou, et al. Cell Mol Biol Lett. 2026;31(NA). PMC13270668, F6

Palmitoylation-mediated modulation of BCR signaling and apoptotic regulation in B cells. a Palmitoylation facilitates FCRL4 recruitment to membrane lipid rafts, enabling its phosphorylation through Src-family kinase interaction and subsequent activation of the NF-κB pathway, which culminates in CpG-induced IL-10 production. Similarly, HGAL requires palmitoylation for lipid raft partitioning and Src-kinase-mediated amplification of BCR signaling. Furthermore, BCR-CD19/CD21/CD81 coengagement triggers dynamic CD81 palmitoylation that sustains BCR signaling through lipid raft localization, whereas 2BP abrogates these processes by displacing lipid raft-associated components. b GNA13 palmitoylation suppresses BCL2 expression to promote apoptosis and to inhibit lymphoma progression, while GNA13-deficient cells exhibit increased sensitivity to Venetoclax, a BCL2 inhibitor. Furthermore, pharmacological activation of ZDHHC21 by lanatoside C enhances FASN palmitoylation to promote its degradation, thereby suppressing FA biosynthesis and amplifying anti-tumor responses. c miR-138 and miR-424 suppress APT1/APT2 expression, thereby impairing depalmitoylation capacity to enhance CD95 palmitoylation, which stabilizes its membrane localization and potentiates apoptosis signaling cascades

Automatic matches of the figure's words to Homo sapiens gene names (unchecked): HCK, FCRL4, SYK, RHOA, BCR, ZDHHC21, FASN, GNA13, BCL2, LYN, CD19, PLCG2, CD81
